cedrol
Homo sapiens, Comparative Toxicogenomics Database, MeSH C078669

Interactions in context:
- cedrol binds to and results in increased activity of ESR1 protein (PMID 27633901)
- cedrol binds to and results in increased activity of ESR2 protein (PMID 27633901)
